XIAP: innate immunity interactions
Curated in InnateDB. Organism: Homo sapiens.

XIAP physically associates with INPP5D (physical association). anti bait coimmunoprecipitation, monocyte, peripheral blood, PMID 22815893